Pathway: IMP biosynthesis via de novo pathway
Organism: Synechococcus sp. (strain CC9311)

Class: Purine metabolism

Sub-pathway: 5-amino-1-(5-phospho-D-ribosyl)imidazole-4-carboxamide from 5-amino-1-(5-phospho-D-ribosyl)imidazole-4-carboxylate
Step 1 of 2: Phosphoribosylaminoimidazole-succinocarboxamide synthase, gene purC (sync_2216), UniProt Q0I808, EC 6.3.2.6
  5-amino-1-(5-phospho-D-ribosyl)imidazole-4-carboxylate + L-aspartate + ATP = (2S)-2-[5-amino-1-(5-phospho-beta-D-ribosyl)imidazole-4-carboxamido]succinate + ADP + phosphate + 2 H(+) [RHEA:22628]
  Evidence for the pathway: by sequence model

Sub-pathway: 5-formamido-1-(5-phospho-D-ribosyl)imidazole-4-carboxamide from 5-amino-1-(5-phospho-D-ribosyl)imidazole-4-carboxamide (10-formyl THF route)
Step 1 of 1: Bifunctional purine biosynthesis protein PurH, gene purH (sync_0289), UniProt Q0IDE8, EC 2.1.2.3, 3.5.4.10
  (6R)-10-formyltetrahydrofolate + 5-amino-1-(5-phospho-beta-D-ribosyl)imidazole-4-carboxamide = 5-formamido-1-(5-phospho-D-ribosyl)imidazole-4-carboxamide + (6S)-5,6,7,8-tetrahydrofolate [RHEA:22192]
  IMP + H2O = 5-formamido-1-(5-phospho-D-ribosyl)imidazole-4-carboxamide [RHEA:18445]
  Evidence for the pathway: by sequence model

Sub-pathway: IMP from 5-formamido-1-(5-phospho-D-ribosyl)imidazole-4-carboxamide
Step 1 of 1: Bifunctional purine biosynthesis protein PurH, gene purH (sync_0289), UniProt Q0IDE8, EC 2.1.2.3, 3.5.4.10
  (6R)-10-formyltetrahydrofolate + 5-amino-1-(5-phospho-beta-D-ribosyl)imidazole-4-carboxamide = 5-formamido-1-(5-phospho-D-ribosyl)imidazole-4-carboxamide + (6S)-5,6,7,8-tetrahydrofolate [RHEA:22192]
  IMP + H2O = 5-formamido-1-(5-phospho-D-ribosyl)imidazole-4-carboxamide [RHEA:18445]
  Evidence for the pathway: by sequence model

Sub-pathway: N(2)-formyl-N(1)-(5-phospho-D-ribosyl)glycinamide from N(1)-(5-phospho-D-ribosyl)glycinamide (formate route)
Step 1 of 1: Formate-dependent phosphoribosylglycinamide formyltransferase, gene purT (sync_2935), UniProt Q0I600, EC 6.3.1.21
  N(1)-(5-phospho-beta-D-ribosyl)glycinamide + formate + ATP => N(2)-formyl-N(1)-(5-phospho-beta-D-ribosyl)glycinamide + ADP + phosphate + H(+) [RHEA:24829]
  Function: Involved in the de novo purine biosynthesis. Catalyzes the transfer of formate to 5-phospho-ribosyl-glycinamide (GAR), producing 5-phospho-ribosyl-N-formylglycinamide (FGAR). Formate is provided by PurU via hydrolysis of 10-formyl-tetrahydrofolate.
  Evidence for the pathway: by sequence model

Sub-pathway: 5-amino-1-(5-phospho-D-ribosyl)imidazole from N(2)-formyl-N(1)-(5-phospho-D-ribosyl)glycinamide
Step 2 of 2: Phosphoribosylformylglycinamidine cyclo-ligase, gene purM (sync_0481), UniProt Q0ICW4, EC 6.3.3.1
  2-formamido-N(1)-(5-O-phospho-beta-D-ribosyl)acetamidine + ATP = 5-amino-1-(5-phospho-beta-D-ribosyl)imidazole + ADP + phosphate + H(+) [RHEA:23032]
  Location: Cytoplasm
  Evidence for the pathway: by sequence model
